MNXR194488: reaction in the MetaNetX namespace

Reaction: a (9Z,12Z)-octadecadienoyl-containing triacyl-sn-glycerol (MNXM1089575) + an N-(34-hydroxytetratriacontadienoyl)-sphing-4-enine (MNXM1133375) = an N-(34-(9Z,12Z-octadecadienoyloxy)-tetratriacontadienoyl)-sphing-4-enine (MNXM1133381) + a diacylglycerol (MNXM738567)
Not balanced or not checked.
Compounds:
- a (9Z,12Z)-octadecadienoyl-containing triacyl-sn-glycerol (MNXM1089575; chebi:144774), C6H5O6*3, charge 0, SMILES [*]C(=O)OCC(COC([*])=O)OC([*])=O
- an N-(34-hydroxytetratriacontadienoyl)-sphing-4-enine (MNXM1133375; chebi:157647), C20H39NO4*, charge 0, SMILES CCCCCCCCCCCCC/C=C/[C@@H](O)[C@H](CO)NC(=O)[*]CO
- an N-(34-(9Z,12Z-octadecadienoyloxy)-tetratriacontadienoyl)-sphing-4-enine (MNXM1133381; chebi:157658), C37H67NO5*, charge 0, SMILES CCCCC/C=C\C/C=C\CCCCCCCC(=O)OC[*]C(=O)N[C@@H](CO)[C@H](O)/C=C/CCCCCCCCCCCC
- a diacylglycerol (MNXM738567; chebi:18035), C3H5O3*3, charge 0, SMILES [*]OCC(CO[*])O[*]

The same reaction in each source database:
- Rhea 65676: an N-(34-hydroxytetratriacontadienoyl)-sphing-4-enine + a (9Z,12Z)-octadecadienoyl-containing triacyl-sn-glycerol = an N-(34-(9Z,12Z-octadecadienoyloxy)-tetratriacontadienoyl)-sphing-4-enine + a diacylglycerol
